CadR-PbrR - Shewanellaceae
Shewanellaceae, RegPrecise 3

Biological process: Lead resistance; Cadmium resistance
Effector: Lead ion, (Pb2+); Cadmium, ion (Cd2+)
Regulator family: MerR
Regulator type: Transcription factor
Regulation mode: activator
Genomes: Shewanella sp ANA-3 (1 genes); Shewanella frigidimarina NCIMB 400 (2 genes); Shewanella putrefaciens CN-32 (16 genes); Shewanella sp W3-18-1 (11 genes)
Most common sites: ACCTTATAGTGACTTTATAGT, ACTCTATAGTAACTACAGAGT, ACTCTATAGTAACTATAGAGT, ACTCTATAGTGACTATAGAGA

Regulated gene orthologs, most conserved first:
- czcD (Co/Zn/Cd efflux protein): 3 of 4 genomes (Shewana3_4157, Sputcn32_1972, Sputw3181_1169)
- lspA (Lipoprotein signal peptidase (EC 3.4.23.36)): 3 of 4 genomes (Sfri_3463, Sputcn32_0196, Sputw3181_0415)
- cadA (Lead, cadmium, zinc and mercury transporting ATPase (EC 3.6.3.3)): 2 of 4 genomes (Sfri_3462, Sputcn32_1966)
- czcC (Heavy metal RND efflux outer membrane protein): 2 of 4 genomes (Sputcn32_1970, Sputw3181_1167)
- czcB (Heavy metal efflux RND transporter, membrane fusion protein): 2 of 4 genomes (Sputcn32_1969, Sputw3181_1166)
- czcA (Heavy metal efflux RND transmembrane protein): 2 of 4 genomes (Sputcn32_1968, Sputw3181_1165)
- czcD2 (Co/Zn/Cd efflux protein): 2 of 4 genomes (Sputcn32_0195, Sputw3181_0414)
